Santonin
Mus musculus, Comparative Toxicogenomics Database, MeSH D012500

Effects on cell and tissue processes:
- Santonin inhibits the reaction [[9-cis-retinal results in increased cellular response to high light intensity] which results in increased cell death], in Photoreceptor Cells, Cell Line (PMID 24519941)
